Enzyme: CDC5
Species: Saccharomyces cerevisiae
Database: iPTMnet
Note: the organism is that of the substrates

Substrates (phosphorylation sites) (9):
- NDD1 (Ndd1p): S85 (PhosphoGRID); PMID 17122856
- YCS4 (condensin subunit YCS4): S464 (PhosphoGRID); S495 (PhosphoGRID); S499 (PhosphoGRID); S503 (PhosphoGRID); S931 (PhosphoGRID); T471 (PhosphoGRID); T892 (PhosphoGRID); PMID 19481522, 19779198
- SWE1 (tyrosine protein kinase SWE1): S102 (PhosphoGRID); S111 (PhosphoGRID); S118 (PhosphoGRID); S156 (PhosphoGRID); S169 (PhosphoGRID); S225 (PhosphoGRID); S254 (PhosphoGRID); S36 (PhosphoGRID); S379 (PhosphoGRID); S395 (PhosphoGRID); S438 (PhosphoGRID); S610 (PhosphoGRID); T131 (PhosphoGRID); T280 (PhosphoGRID); T629 (PhosphoGRID); T688 (PhosphoGRID); S102 (UniProt); S111 (UniProt); S118 (UniProt); S156 (UniProt); S169 (UniProt); S225 (UniProt); S254 (UniProt); S36 (UniProt); S379 (UniProt); S395 (UniProt); S438 (UniProt); S610 (UniProt); T131 (UniProt); T280 (UniProt); T629 (UniProt); T688 (UniProt); PMID 15037762, 16096060, 20489023, 19779198
- MCD1 (kleisin alpha): S175 (PhosphoGRID); S263 (PhosphoGRID); S175 (UniProt); S263 (UniProt); PMID 11371343, 15241476, 18407956, 19779198, 20489023, 20702584, 17563356
- YCG1 (condensin subunit YCG1): S1001 (PhosphoGRID); S1008 (PhosphoGRID); S16 (PhosphoGRID); S198 (PhosphoGRID); S902 (PhosphoGRID); S911 (PhosphoGRID); S933 (PhosphoGRID); S964 (PhosphoGRID); S981 (PhosphoGRID); S996 (PhosphoGRID); T941 (PhosphoGRID); T949 (PhosphoGRID); T960 (PhosphoGRID); T979 (PhosphoGRID); PMID 19481522, 18407956, 17330950, 17563356, 19779198, 20190278, 17287358, 20702584
- NET1 (Net1p): S223 (PhosphoGRID); S224 (PhosphoGRID); S228 (PhosphoGRID); S231 (PhosphoGRID); S242 (PhosphoGRID); S259 (PhosphoGRID); S269 (PhosphoGRID); S280 (PhosphoGRID); S295 (PhosphoGRID); S301 (PhosphoGRID); S30 (PhosphoGRID); S31 (PhosphoGRID); S335 (PhosphoGRID); S48 (PhosphoGRID); S56 (PhosphoGRID); S60 (PhosphoGRID); S64 (PhosphoGRID); T16 (PhosphoGRID); T192 (PhosphoGRID); T194 (PhosphoGRID); T195 (PhosphoGRID); T196 (PhosphoGRID); T197 (PhosphoGRID); T288 (PhosphoGRID); T302 (PhosphoGRID); PMID 11960554, 18407956, 19684113, 20702584, 21126336, 12096118, 19779198, 20489023, 21177495
- BFA1 (Bfa1p): S17 (PhosphoGRID); S30 (PhosphoGRID); S424 (PhosphoGRID); S447 (PhosphoGRID); S54 (PhosphoGRID); S69 (PhosphoGRID); T24 (PhosphoGRID); T35 (PhosphoGRID); T47 (PhosphoGRID); T62 (PhosphoGRID); T7 (PhosphoGRID); PMID 11733064
- CDH1 (Cdh1p): S125 (PhosphoGRID); S259 (PhosphoGRID); PMID 18500339, 19853567
- BRN1 (condensin subunit BRN1): S202 (PhosphoGRID); S245 (PhosphoGRID); S254 (PhosphoGRID); S256 (PhosphoGRID); S264 (PhosphoGRID); S269 (PhosphoGRID); S469 (PhosphoGRID); S534 (PhosphoGRID); S544 (PhosphoGRID); S548 (PhosphoGRID); S678 (PhosphoGRID); S700 (PhosphoGRID); S92 (PhosphoGRID); T166 (PhosphoGRID); T432 (PhosphoGRID); T542 (PhosphoGRID); T554 (PhosphoGRID); T682 (PhosphoGRID); PMID 19481522, 19779198, 18407956, 17563356
